OVCH1 (Homo sapiens): relations recorded in Comparative Toxicogenomics Database

OVCH1 is affected by 4,4'-sulfonyldiphenol [PMID 30616060]; aflatoxin B1 [PMID 30157460]; benzo[a]pyrene [PMID 27901495]; bisphenol A [PMID 31601247]; paracetamol [PMID 26690555].